ORC4 mutation
KEGG variant 5000v1, Homo sapiens
Type: Loss of function
Gene: ORC4  origin recognition complex subunit 4

Variations:
- mutations; OmimVar: 603056

Networks:
- DNA replication (nt06509)

Diseases:
- Meier-Gorlin syndrome (H01889)

References:
- Guernsey DL et al. Mutations in origin recognition complex gene ORC4 cause Meier-Gorlin syndrome. Nat Genet 43:360-4 (2011) doi:10.1038/ng.777
